Relations of Homo sapiens HOXC11 in Comparative Toxicogenomics Database, through Pathway Commons
Pathway Commons computed the links between genes from records about chemicals. Many just mean that two genes share a chemical or a treatment in the cited papers.

HOXC11 is affected by (+)-catechin [PMID 24763279]; 17beta-estradiol [PMID 31614463]; 3-methylcholanthrene [PMID 20348232]; 5-fluorouracil [PMID 15331170]; Lactic Acid [PMID 30851411]; aflatoxin B1 [PMID 27153756, 30157460]; amosite asbestos [PMID 29626692]; arsenite(3-) [PMID 23974009]; benzo[a]pyrene [PMID 27901495]; crocidolite asbestos [PMID 29626692]; nickel atom [PMID 24768652]; sodium arsenite [PMID 28589171].
HOXC11 is in a complex with AHR.